Reaction: N8-acetylspermidine amidohydrolase
KEGG reaction R07300

## Equation
N8-Acetylspermidine + H2O <=> Acetate + Spermidine

## Compounds
  H2O (C00001, H2O)
  Acetate (C00033, C2H4O2)
  Spermidine (C00315, C7H19N3)
  N8-Acetylspermidine (C01029, C9H21N3O)

## Substrate-product pairs
  Spermidine / N8-Acetylspermidine (RC00096)
  Acetate / N8-Acetylspermidine (RC00300)

## Enzymes
  acetylspermidine deacetylase (EC 3.5.1.48)

## Cross-references
  RHEA: 23931
